Pathway figure: Synthesis of EPA, DPA and DHA from ALA
Paper: Long-chain omega-3 fatty acids and the brain: a review of the independent and shared effects of EPA, DPA and DHA. Simon C. Dyall. Front Aging Neurosci. 2015;7:52. PMC4404917, F1
Text mining of the figure suggests these Homo sapiens genes: FADS2, ACOX1, ACY1, HSD17B4, ELOVL1, FADS1, ELOVL2

Caption: Synthesis of EPA, DPA and DHA from ALA. The longer chain omega-3 polyunsaturated fatty acids (PUFAs) are synthesized from ALA by a progressive series of enzymatic desaturation and chain elongation steps, initially in the endoplasmic reticulum. In the final stage tetracosahexaenoic acid (24:6n-3) is translocated to the peroxisome and is shorted by one cycle of the β-oxidation pathway to form DHA (22:6n-3). For further details refer to the text. Figure adapted from Dyall and Michael-Titus ().
